A logical model

- NCF1: symbol S_42; in cytosol; initial 0; levels 0-1. neutrophil cytosolic factor 1 UniProt ID: P14598
- MAP2K7_MKK7: symbol S_43; in cytosol; initial 0; levels 0-1. mitogen-activated protein kinase kinase 7 UniProt ID: O14733
- p6: symbol S_44; in cytosol; initial 0; levels 0-1. HIV-1 p6
- GSK3: symbol S_45; in cytosol; initial 0; levels 0-1. Glycogen synthase kinase 3 Either:
- IP3: symbol S_46; in cytosol; initial 0; levels 0-1. Inositol 1,4,5-trisphosphate Gene Name: IP3 Gene ID: 24019742
- Gby: symbol S_47; in cytosol; initial 0; levels 0-1. guanine nucleotide binding protein (G protein) beta and gamma beta UniProt ID: P63244 Gene Name: GNAS Gene ID: 2778 gamma
- MAP2K4_Mkk4: symbol S_48; in cytosol; initial 0; levels 0-1. mitogen-activated protein kinase kinase 4 UniProt ID: P45985
- Ccblp: symbol S_49; in cytosol; initial 0; levels 0-1. Ccbl1 protein UniProt ID: Q05CI8
- VAV1: symbol S_50; in cytosol; initial 0; levels 0-1. Proto-oncogene vav UniProt ID: P15498
- SHC: symbol S_51; in cytosol; initial 0; levels 0-1. SHC (Src homology 2 domain containing) transforming protein (SHC1)
- ROCK: symbol S_52; in cytosol; initial 0; levels 0-1. Rho-associated, coiled-coil containing protein kinase (ROCK
- ITK: symbol S_54; in cytosol; initial 0; levels 0-1. IL2-inducible T-cell kinase Tyrosine-protein kinase ITK/TSK UniProt ID: Q08881 Gene Name: ITK
- TCR: symbol S_55; in cytosol; initial 0; levels 0-1. Zeta-chain (TCR) associated protein kinase 70kDa [Homo sapiens(human)]
- RAS: symbol S_56; in cytosol; initial 0; levels 0-1. Raspberry Ras-like protein 2 (RAS) UniProt ID: P04388 Gene Name: ras
- MAP3K14_NIK: symbol S_57; in cytosol; initial 0; levels 0-1. mitogen-activated protein kinase kinase kinase 14
- PKCB_D: symbol S_58; in cytosol; initial 0; levels 0-1. protein kinase C, beta and delta (Beta type) UniProt ID: P05771
- MAP3K8_COT: symbol S_59; in cytosol; initial 0; levels 0-1. mitogen-activated protein kinase kinase kinase 8
- STAT: symbol S_61; in cytosol; initial 0; levels 0-1. signal transducer and activator of transcription (STAT1)
- API: symbol S_62; in cytosol; initial 0; levels 0-1. Protein complex of JUN and FOS Transcription factor AP-1 (JUN) UniProt ID: P05412 Proto-oncogene c-Fos
- Src: symbol S_63; in cytosol; initial 0; levels 0-1. Src Family Kinases; LYN:v-yes-1 Yamaguchi sarcoma viral related oncogene homolog, HCK:hemopoietic cell kinase, FGR:feline Gardner-Rasheed sarcoma viral
- Cam: symbol S_64; in cytosol; initial 0; levels 0-1. Calmodulin calcium-binding messenger protein Uniprot ID: P62158
- RAF: symbol S_65; in cytosol; initial 0; levels 0-1. RAF1 = v-raf-1 murine leukemia viral oncogene homolog 1
- GRAP2_GADS: symbol S_66; in cytosol; initial 0; levels 0-1. GRB2-related adaptor protein 2 UniProt ID: O75791 Ge
- GAB2: symbol S_67; in cytosol; initial 0; levels 0-1. GRB2-associated-binding protein 2 UniProt ID: Q9UQC2
- PI3K: symbol S_68; in cytosol; initial 0; levels 0-1. PIK3CA = phosphoinositide-3-kinase, catalytic, alpha polypeptide UniProt ID: P42336
- VAV3: symbol S_69; in cytosol; initial 0; levels 0-1. Guanine nucleotide exchange factor VAV3 UniProt ID: Q9UKW4 Gene Name: VAV3
- Rik: symbol S_70; in cytosol; initial 0; levels 0-1. TXK tyrosine kinase UniProt ID: P42681 Gene Nam
- AC: symbol S_71; in cytosol; initial 0; levels 0-1. adenylate cyclase
- CDC42: symbol S_72; in cytosol; initial 0; levels 0-1. cell division cycle 42 (GTP binding protein, 25kDa)
- PTPN6_SHP1: symbol S_73; in cytosol; initial 0; levels 0-1. protein tyrosine phosphatase, non-receptor type 6
- MAPK14_p38: symbol S_74; in cytosol; initial 0; levels 0-1. mitogen-activated protein kinase 14 UniProt ID: Q16539 Gene
- DOCK2_CRK_ELMO1: symbol S_75; in cytosol; initial 0; levels 0-1. DOCK2:dedicator of cytokinesis 2 UniProt ID: Q5XG91
- RPS6KA1_RSK: symbol S_76; in cytosol; initial 0; levels 0-1. ribosomal protein S6 kinase, 90kDa, polypeptide 1 UniProt ID: Q15418
- rev: symbol S_77; in cytosol; initial 0; levels 0-1. HIV-1 Regulator of Virion Expression protein
- gp160: symbol S_79; in cytosol; initial 0; levels 0-1. HIV-1 Envelope glycoprotein complex
- PXN: symbol S_80; in cytosol; initial 0; levels 0-1. paxillin UniProt ID: P49023 G
- SIT1: symbol S_81; in cytosol; initial 0; levels 0-1. signaling threshold regulating transmembrane adaptor 1
- NCK: symbol S_82; in cytosol; initial 0; levels 0-1. NCK adaptor protein UniProt ID: P16333
- NFKB: symbol S_83; in cytosol; initial 0; levels 0-1. nuclear factor of kappa light polypeptide gene enhancer in B-cells 1 & RELA
- WASP: symbol S_85; in cytosol; initial 0; levels 0-1. Wiskott-Aldrich syndrome
- SH3BP2: symbol S_86; in cytosol; initial 0; levels 0-1. SH3-domain binding protein 2 UniProt ID: P78314
- GRB2: symbol S_88; in cytosol; initial 0; levels 0-1. Growth factor receptor-bound protein 2 UniProt ID: P62993 Gene Name: GRB2 Gene ID: 2885
- PTK2B_Pyk2: symbol S_89; in cytosol; initial 0; levels 0-1. PTK2B protein tyrosine kinase 2 beta UniProt ID: Q14289
- CREB: symbol S_90; in cytosol; initial 0; levels 0-1. cAMP responsive element binding protein 1 Cyclic AMP-responsive element-binding protein 1 UniProt ID: P16220 Gene Name: CREB1
- MAPK1_3_Erk: symbol S_91; in cytosol; initial 0; levels 0-1. mitogen-activated protein kinase protein complex (Mapk1_Erk2)

This is HIV-1 interactions with T Cell Signalling Pathway (SBML model, repository soli/trap-spaces-as-siphons).

Publication: PMID 25431332

Motivation: Human immunodeficiency virus type 1 (HIV-1) hijacks host cellular processes to replicate within its host. Through interactions with host proteins, it perturbs and interrupts signaling pathways that alter key cellular functions. Although networks of viral–host interactions have been relatively well characterized, the dynamics of the perturbation process is poorly understood. Dynamic models of infection have the potential to provide insights into the HIV-1 host interaction. Results: We employed a logical signal flow network to model the dynamic interactions between HIV-1 proteins and key human signal transduction pathways necessary for activation of CD4+ T lymphocytes. We integrated viral–host interaction and host signal transduction data into a dynamic logical model comprised of 137 nodes (16 HIV-1 and 121 human proteins) and 336 interactions collected from the HIV-1 Human Interaction Database. The model reproduced expected patterns of T-cell activation, co-stimulation and co-inhibition. After simulations, we identified 26 host cell factors, including MAPK1&3, Ikkb-Ikky-Ikka and PKA, which contribute to the net activation or inhibition of viral proteins. Through in silico knockouts, the model identified a further nine host cell factors, including members of the PI3K signalling pathway that are essential to viral replication. Simulation results intersected with the findings of three siRNA gene knockout studies and identified potential drug targets. Our results demonstrate how viral infection causes the cell to lose control of its signalling system. Logical Boolean modelling therefore provides a useful approach for analysing the dynamics of host–viral interactions with potential applications for drug discovery. (part 2 of 4)